iAM_Pc455: Reactions with no subsystem (part 2 of 2)
Organism: Plasmodium cynomolgi strain B
301 reactions and 160 genes.

- ATP + Phosphatidyl inositol(plasmodium,C18:0,C18:1) => ADP + H+ + 1-Phosphatidyl-1D-myo-inositol4-phosphate(plasmodium,C18:0,C18:1) in the cytosol. Phosphatidyl inositol 4-kinase(C18:0,C18:1), encoded by PCYB_053420 or PCYB_103180 or PCYB_083820.
- ATP + 1-Phosphatidyl-1D-myo-inositol4-phosphate(plasmodium,C18:0,C18:1) => ADP + H+ + Phosphatidyl inositol4,5-bisphosphate(plasmodium,C18:0,C18:1) in the cytosol. Phosphatidyl inositol 4-phosphate5-kinase(C18:0,C18:1), encoded by PCYB_021380 or PCYB_093580 or PCYB_062550.
- H2O + Phosphatidyl inositol4,5-bisphosphate(plasmodium,C18:0,C18:1) => Diacylglycerol(plasmodium,C18:0,C18:1) + H+ + 1D myo Inositol 1 4 5 trisphosphate in the cytosol. Phosphatidyl inositol 4,5-bisphosphatephospholipase C(C18:0,C18:1), encoded by PCYB_082330.
- Diacylglycerol(plasmodium,C18:0,C18:1) + Palmitoyl-CoA (n-C16:0CoA) => CoA + Triacylglycerol(18:0/18:1(9Z)/16:0) or 1-palmitoyl-2-stearoyl-3-oleoyl-glycerol in the cytosol. Diacylglycerol acyl transferase, encoded by PCYB_082750.
- H2O + Triacylglycerol(18:0/18:1(9Z)/16:0) or 1-palmitoyl-2-stearoyl-3-oleoyl-glycerol => Diacylglycerol(plasmodium,C18:0,C18:1) + H+ + Hexadecanoate (n-C16:0) in the cytosol. Triacylglycerol acyl hydrolase(18:0/18:1(9Z)/16:0), encoded by PCYB_073160 or PCYB_133150 or PCYB_093270.
- ATP + Diacylglycerol(plasmodium,C18:0,C18:1) => ADP + H+ + Phosphatidic acid(plasmodium,C18:0,C18:1) in the cytosol. Diacylglycerol Kinase(C18:0,C18:1), encoded by PCYB_124360 or PCYB_073790.
- H2O + Phosphatidic acid(plasmodium,C18:0,C18:1) => Diacylglycerol(plasmodium,C18:0,C18:1) + Phosphate in the cytosol. Phosphatidic acid phosphatase(C18:0,C18:1), encoded by PCYB_084600 or PCYB_012160.
- Diacylglycerol(plasmodium,C18:0,C18:1) + H2O => H+ + 1-monoacylglycerol (18:0) + Octadecenoate (n-C18:1) in the cytosol. 1,2-diacyl-sn-glycerolacyl hydrolase(C18:0,C18:1), encoded by PCYB_073160 or PCYB_133150 or PCYB_093270.
- ATP + 1-Phosphatidyl-1D-myo-inositol4-phosphate(plasmodium,C18:0,C18:1) => ADP + H+ + Phosphatidylinositol 3,4-bisphosphate(plasmodium,C18:0,C18:1) in the cytosol. Phosphatidyl inositol3-phosphate4-kinase(C18:0,C18:1), encoded by PCYB_102640 or PCYB_083820.
- ATP + Phosphatidylinositol 3,4-bisphosphate(plasmodium,C18:0,C18:1) => ADP + H+ + Phosphatidylinositol 3,4,5-trisphosphate(plasmodium,C18:0,C18:1) in the cytosol. Phosphatidyl inositol3,4,5triphosphate(C18:0,C18:1), encoded by PCYB_102640 or PCYB_083820.
- ATP + Phosphatidyl inositol(plasmodium,C18:0,C18:1) => ADP + H+ + 1-Phosphatidyl-1D-myo-inositol3-phosphate(plasmodium,C18:0,C18:1) in the cytosol. Phosphatidyl inositol3-kinase(C18:0,C18:1), encoded by PCYB_102640 or PCYB_083820.
- ATP + 1-Phosphatidyl-1D-myo-inositol3-phosphate(plasmodium,C18:0,C18:1) => ADP + H+ + Phosphatidylinositol 3,4-bisphosphate(plasmodium,C18:0,C18:1) in the cytosol. Phosphatidyl inositol3-phosphate5-kinase(C18:0,C18:1), encoded by PCYB_021380 or PCYB_093580 or PCYB_062550.
- CDP diacylglycerol(plasmodium,C18:0,C18:1) + L-Serine => CMP + H+ + Phosphatidyl serine(plasmodium,C18:0,C18:1) in the cytosol. Phosphatidyl serine syntase(C18:0,C18:1), encoded by PCYB_111370.
- Lysophosphatidic acid(plasmodium,C18:0) + C20:4-CoA => CoA + Phosphatidic acid(plasmodium,C18:0,C20:4) in the cytosol. 1-acylglycerol-3-phosphate O-acyltransferase 1(C18:0,C20:4), encoded by PCYB_127080.
- CTP + H+ + Phosphatidic acid(plasmodium,C18:0,C20:4) => CDP diacylglycerol(plasmodium,C18:0,C20:4) + Diphosphate in the cytosol. Phosphatidatecytidylyl transferase(C18:0,C20:4), encoded by PCYB_134680.
- CDP diacylglycerol(plasmodium,C18:0,C20:4) + L-Serine => CMP + H+ + Phosphatidyl serine(plasmodium,C18:0,C20:4) in the cytosol. Phosphatidyl serine syntase(C18:0,C20:4), encoded by PCYB_111370.
- Glycerol 3-phosphate + Octadecenoyl-CoA (n-C18:1CoA) => Lysophosphatidic acid(plasmodium,C18:1) + CoA in the cytosol. Glycerol-3-phosphateacyltransferase(C18:1), encoded by PCYB_143930 or PCYB_142750.
- Lysophosphatidic acid(plasmodium,C18:1) + C20:4-CoA => CoA + Phosphatidic acid(plasmodium,C18:1,C20:4) in the cytosol. 1-acylglycerol-3-phosphateO-acyl transferase 1(C18:1,C20:4), encoded by PCYB_127080.
- CTP + H+ + Phosphatidic acid(plasmodium,C18:1,C20:4) => CDP diacylglycerol(plasmodium,C18:1,C20:4) + Diphosphate in the cytosol. Phosphatidatecytidylyl transferase(C18:1,C20:4), encoded by PCYB_134680.
- CDP diacylglycerol(plasmodium,C18:1,C20:4) + L-Serine => CMP + H+ + Phosphatidyl serine(plasmodium,C18:1,C20:4) in the cytosol. Phosphatidyl serine syntase(C18:1,C20:4), encoded by PCYB_111370.
- Lysophosphatidic acid(plasmodium,C18:1) + Octadecenoyl-CoA (n-C18:1CoA) => CoA + Phosphatidic acid(plasmodium,C18:1,C18:1) in the cytosol. 1-acylglycerol-3-phosphateO-acyl transferase1(C18:1,C18:1), encoded by PCYB_127080.
- CTP + H+ + Phosphatidic acid(plasmodium,C18:1,C18:1) => CDP diacylglycerol(plasmodium,C18:1,C18:1) + Diphosphate in the cytosol. Phosphatidate cytidyly transferase(C18:1,C18:1), encoded by PCYB_134680.
- CDP diacylglycerol(plasmodium,C18:1,C18:1) + Myo-Inositol <=> CMP + H+ + Phosphatidyl inositol(plasmodium,C18:1,C18:1) in the cytosol. Phosphatidylinositol synthase(plasmodium,C18:1,C18:1), encoded by PCYB_142500.
- CDP diacylglycerol(plasmodium,C18:1,C18:1) + L-Serine => CMP + H+ + Phosphatidyl serine(plasmodium,C18:1,C18:1) in the cytosol. Phosphatidyl serine syntase(C18:1,C18:1), encoded by PCYB_111370.
- H+ + Phosphatidyl serine(plasmodium,C18:1,C18:1) => CO2 + Phosphatidyl ethanolamine(plasmodium,C18:1,C18:1) in the cytosol. Phosphatidyl serine decarboxylase(C18:1,C18:1), encoded by PCYB_073550.
- H2O + Phosphatidyl ethanolamine(plasmodium,C18:1,C18:1) => Diacylglycerol(plasmodium,C18:1,C18:1) + Ethanolamine phosphate + H+ in the cytosol. Phosphatidyl ethanolamine phospholipaseC(C18:1,C18:1), encoded by PCYB_082330.
- CDPcholine + Diacylglycerol(plasmodium,C18:1,C18:1) => CMP + H+ + Phosphatidyl choline(plasmodium,C18:1,C18:1) in the cytosol. Choline phosphotransferase(C18:1,C18:1), encoded by PCYB_112970.
- H2O + Phosphatidyl choline(plasmodium,C18:1,C18:1) => Choline phosphate + Diacylglycerol(plasmodium,C18:1,C18:1) + H+ in the cytosol. Phosphatidyl cholinephospho lipaseC(C18:1,C18:1), encoded by PCYB_082330.
- CDPethanolamine + Diacylglycerol(plasmodium,C18:1,C18:1) => CMP + H+ + Phosphatidyl ethanolamine(plasmodium,C18:1,C18:1) in the cytosol. Ethanolamine phosphotransferase(C18:1,C18:1), encoded by PCYB_112970.
- H2O + Phosphatidyl ethanolamine(plasmodium,C18:1,C18:1) => H+ + Lysophosphatidyl ethanolamine(plasmodium,C18:1) + Octadecenoate (n-C18:1) in the cytosol. Phospholipase A2(C18:1,C18:1), encoded by PCYB_042080 or PCYB_112260 or PCYB_041170.
- H2O + Lysophosphatidyl ethanolamine(plasmodium,C18:1) => Sn-Glycero-3-phosphoethanolamine + H+ + Octadecenoate (n-C18:1) in the cytosol. Lysophospholipase(lysophosphatidyl ethanolamine,C18:1), encoded by PCYB_002250 or PCYB_011680 or PCYB_104230 or PCYB_104230 or PCYB_104230 or PCYB_011690 or PCYB_053800.
- ATP + Diacylglycerol(plasmodium,C18:1,C18:1) => ADP + H+ + Phosphatidic acid(plasmodium,C18:1,C18:1) in the cytosol. Diacylglycerol Kinase(C18:1,C18:1), encoded by PCYB_124360 or PCYB_073790.
- H2O + Phosphatidic acid(plasmodium,C18:1,C18:1) => Diacylglycerol(plasmodium,C18:1,C18:1) + Phosphate in the cytosol. Phosphatidic acid phosphatase(C18:1,C18:1), encoded by PCYB_084600 or PCYB_012160.
- H2O + Phosphatidyl choline(plasmodium,C18:1,C18:1) => H+ + Lysophosphatidyl choline(plasmodium,C18:1) + Octadecenoate (n-C18:1) in the cytosol. Phospholipase A2(C18:1,C18:1), encoded by PCYB_042080 or PCYB_112260 or PCYB_041170.
- Lysophosphatidic acid(plasmodium,C18:1) + Linoleic coenzyme A => CoA + Phosphatidic acid(plasmodium,C18:1,C18:2) in the cytosol. 1-acylglycerol-3-phosphateO-acyl transferase1(C18:1,C18:2), encoded by PCYB_127080.
- H2O + Phosphatidic acid(plasmodium,C18:1,C18:2) => Diacylglycerol(plasmodium,C18:1,C18:2) + Phosphate in the cytosol. Phosphatidic acid phosphatase(C18:1,C18:2), encoded by PCYB_084600 or PCYB_012160.
- CDPcholine + Diacylglycerol(plasmodium,C18:1,C18:2) => CMP + H+ + Phosphatidyl choline(plasmodium,C18:1,C18:2) in the cytosol. Choline phosphotransferase(C18:1,C18:2), encoded by PCYB_112970.
- H2O + Phosphatidyl choline(plasmodium,C18:1,C18:2) => Choline phosphate + Diacylglycerol(plasmodium,C18:1,C18:2) + H+ in the cytosol. Phosphatidyl cholinephospho lipaseC(C18:1,C18:2), encoded by PCYB_082330.
- CDPethanolamine + Diacylglycerol(plasmodium,C18:1,C18:2) => CMP + H+ + Phosphatidyl ethanolamine(plasmodium,C18:1,C18:2) in the cytosol. Ethanolamine phosphotransferase(C18:1,C18:2), encoded by PCYB_112970.
- H2O + Phosphatidyl ethanolamine(plasmodium,C18:1,C18:2) => Diacylglycerol(plasmodium,C18:1,C18:2) + Ethanolamine phosphate + H+ in the cytosol. Phosphatidyl ethanolamine phospholipaseC(C18:1,C18:2), encoded by PCYB_082330.
- Diacylglycerol(plasmodium,C18:1,C18:2) + Linoleic coenzyme A => CoA + 1-(9Z-octadecenoyl)-2,3-di-(9Z,12Z-octadecadienoyl)-sn-glycerol in the cytosol. Diacylglycerolacyltransferase, encoded by PCYB_082750.
- H2O + 1-(9Z-octadecenoyl)-2,3-di-(9Z,12Z-octadecadienoyl)-sn-glycerol => Diacylglycerol(plasmodium,C18:1,C18:2) + H+ + Linoleic acid (all cis C18:2) n-6 in the cytosol. Triacylglycerol acyl hydrolase(18:1/18:2/18:2), encoded by PCYB_073160 or PCYB_133150 or PCYB_093270.
- ATP + Diacylglycerol(plasmodium,C18:1,C18:2) => ADP + H+ + Phosphatidic acid(plasmodium,C18:1,C18:2) in the cytosol. Diacylglycerol Kinase(C18:1,C18:2), encoded by PCYB_124360 or PCYB_073790.
- H2O + Phosphatidyl ethanolamine(plasmodium,C18:1,C18:2) => H+ + Linoleic acid (all cis C18:2) n-6 + Lysophosphatidyl ethanolamine(plasmodium,C18:1) in the cytosol. Phospholipase A2(C18:1,C18:2), encoded by PCYB_042080 or PCYB_112260 or PCYB_041170.
- H2O + Phosphatidyl choline(plasmodium,C18:1,C18:2) => H+ + Linoleic acid (all cis C18:2) n-6 + Lysophosphatidyl choline(plasmodium,C18:1) in the cytosol. Phospholipase A2(C18:1,C18:2), encoded by PCYB_042080 or PCYB_112260 or PCYB_041170.
- Glycerol 3-phosphate + Linoleic coenzyme A => Lysophosphatidic acid(plasmodium,C18:2) + CoA in the cytosol. Glycerol-3-phosphateacyltransferase(C18:2), encoded by PCYB_143930 or PCYB_142750.
- Lysophosphatidic acid(plasmodium,C18:2) + Linoleic coenzyme A => CoA + Phosphatidic acid(plasmodium,C18:2,C18:2) in the cytosol. 1-acylglycerol-3-phosphateO-acyl transferase1(C18:2,C18:2), encoded by PCYB_127080.
- H2O + Phosphatidic acid(plasmodium,C18:2,C18:2) => Diacylglycerol(plasmodium,C18:2,C18:2) + Phosphate in the cytosol. Phosphatidic acid phosphatase(C18:2,C18:2), encoded by PCYB_084600 or PCYB_012160.
- CDPcholine + Diacylglycerol(plasmodium,C18:2,C18:2) => CMP + H+ + Phosphatidyl choline(plasmodium,C18:2,C18:2) in the cytosol. Choline phosphotransferase(C18:2,C18:2), encoded by PCYB_112970.
- H2O + Phosphatidyl choline(plasmodium,C18:2,C18:2) => Choline phosphate + Diacylglycerol(plasmodium,C18:2,C18:2) + H+ in the cytosol. Phosphatidyl cholinephospho lipaseC(C18:2,C18:2), encoded by PCYB_082330.
- CDPethanolamine + Diacylglycerol(plasmodium,C18:2,C18:2) => CMP + H+ + Phosphatidyl ethanolamine(plasmodium,C18:2,C18:2) in the cytosol. Ethanolamine phosphotransferase(C18:2,C18:2), encoded by PCYB_112970.
- H2O + Phosphatidyl ethanolamine(plasmodium,C18:2,C18:2) => Diacylglycerol(plasmodium,C18:2,C18:2) + Ethanolamine phosphate + H+ in the cytosol. Phosphatidyl ethanolamine phospholipaseC(C18:2,C18:2), encoded by PCYB_082330.
- ATP + Diacylglycerol(plasmodium,C18:2,C18:2) => ADP + H+ + Phosphatidic acid(plasmodium,C18:2,C18:2) in the cytosol. Diacylglycerol Kinase(C18:2,C18:2), encoded by PCYB_124360 or PCYB_073790.
- H2O + Phosphatidyl ethanolamine(plasmodium,C18:2,C18:2) => H+ + Linoleic acid (all cis C18:2) n-6 + Lysophosphatidyl ethanolamine(plasmodium,C18:2) in the cytosol. Phospholipase A2(C18:2,C18:2), encoded by PCYB_042080 or PCYB_112260 or PCYB_041170.
- H2O + Lysophosphatidyl ethanolamine(plasmodium,C18:2) => Sn-Glycero-3-phosphoethanolamine + H+ + Linoleic acid (all cis C18:2) n-6 in the cytosol. Lysophospholipase(lysophosphatidyl ethanolamine,C18:2), encoded by PCYB_002250 or PCYB_011680 or PCYB_104230 or PCYB_104230 or PCYB_104230 or PCYB_011690 or PCYB_053800.
- H2O + Phosphatidyl choline(plasmodium,C18:2,C18:2) => H+ + Linoleic acid (all cis C18:2) n-6 + Lysophosphatidyl choline(plasmodium,C18:2) in the cytosol. Phospholipase A2(C18:2,C18:2), encoded by PCYB_042080 or PCYB_112260 or PCYB_041170.
- 4 Dolichylphosphate(11subunits)D-mannose + Glucosaminyl-acylphosphatidyl inositol(plasmodium,C18:0,C18:1,inositol-C16:0) => 4 Dolichol(11subunits)phosphate + 4 H+ + Tetramannosyl-glucosaminyl-acylphosphatidyl inositol(plasmodium,C18:0,C18:1,C16:0) in the endoplasmic reticulum. GlcN-acylPImannosyltransferase(dol11manp),endoplasmicreticulum(lumpedreaction), encoded by PCYB_122200.
- Tetramannosyl-glucosaminyl-acylphosphatidyl inositol(plasmodium,C18:0,C18:1,C16:0) + Phosphatidyl ethanolamine(plasmodium,C16:0,C16:0) => Diacylglycerol(plasmodium,C16:0,C16:0) + Mannosyl,phosphoethanolaminyl,trimannosyl-glucosaminyl-acylphosphatidyl inositol(plasmodium,C18:0,C18:1,C16:0) in the endoplasmic reticulum. H4phosphoethanolaminyltransferase,endoplasmicreticulum, no gene assigned.
- Tetramannosyl-glucosaminyl-acylphosphatidyl inositol(plasmodium,C18:0,C18:1,C16:0) + Phosphatidyl ethanolamine(plasmodium,C16:0,C18:1) => Diacylglycerol(plasmodium,C16:0,C18:1) + Mannosyl,phosphoethanolaminyl,trimannosyl-glucosaminyl-acylphosphatidyl inositol(plasmodium,C18:0,C18:1,C16:0) in the endoplasmic reticulum. H4phosphoethanolaminyltransferase,endoplasmicreticulum, no gene assigned.
- Tetramannosyl-glucosaminyl-acylphosphatidyl inositol(plasmodium,C18:0,C18:1,C16:0) + Phosphatidyl ethanolamine(plasmodium,C16:0,C18:2) => Diacylglycerol(plasmodium,C16:0,C18:2) + Mannosyl,phosphoethanolaminyl,trimannosyl-glucosaminyl-acylphosphatidyl inositol(plasmodium,C18:0,C18:1,C16:0) in the endoplasmic reticulum. H4phosphoethanolaminyltransferase,endoplasmicreticulum, no gene assigned.
- Tetramannosyl-glucosaminyl-acylphosphatidyl inositol(plasmodium,C18:0,C18:1,C16:0) + Phosphatidyl ethanolamine(plasmodium,C18:1,C18:1) => Diacylglycerol(plasmodium,C18:1,C18:1) + Mannosyl,phosphoethanolaminyl,trimannosyl-glucosaminyl-acylphosphatidyl inositol(plasmodium,C18:0,C18:1,C16:0) in the endoplasmic reticulum. H4phosphoethanolaminyltransferase,endoplasmicreticulum, no gene assigned.
- Tetramannosyl-glucosaminyl-acylphosphatidyl inositol(plasmodium,C18:0,C18:1,C16:0) + Phosphatidyl ethanolamine(plasmodium,C18:1,C18:2) => Diacylglycerol(plasmodium,C18:1,C18:2) + Mannosyl,phosphoethanolaminyl,trimannosyl-glucosaminyl-acylphosphatidyl inositol(plasmodium,C18:0,C18:1,C16:0) in the endoplasmic reticulum. H4phosphoethanolaminyltransferase,endoplasmicreticulum, no gene assigned.
- Tetramannosyl-glucosaminyl-acylphosphatidyl inositol(plasmodium,C18:0,C18:1,C16:0) + Phosphatidyl ethanolamine(plasmodium,C18:2,C18:2) => Diacylglycerol(plasmodium,C18:2,C18:2) + Mannosyl,phosphoethanolaminyl,trimannosyl-glucosaminyl-acylphosphatidyl inositol(plasmodium,C18:0,C18:1,C16:0) in the endoplasmic reticulum. H4phosphoethanolaminyltransferase,endoplasmicreticulum, no gene assigned.
- 4 Dolichylphosphate(12subunits)D-mannose + Glucosaminyl-acylphosphatidyl inositol(plasmodium,C18:0,C18:1,inositol-C16:0) => 4 Dolichol(12subunits)phosphate + 4 H+ + Tetramannosyl-glucosaminyl-acylphosphatidyl inositol(plasmodium,C18:0,C18:1,C16:0) in the endoplasmic reticulum. GlcN-acylPImannosyltransferase(dol12manp),endoplasmicreticulum(lumpedreaction), encoded by PCYB_122200.
- Hemoglobin => 4 HemeBoxidized + Polypeptide in the lysosome. HBD1, encoded by PCYB_092150 or PCYB_092170 or PCYB_083780 or PCYB_134860.
- 8 HemeBoxidized => Hemozoin in the lysosome. HemozoinSynthase, encoded by PCYB_126830.
- 566 H2O [lysosome] + Polypeptide [lysosome] => 64 L-Alanine [cytosol] + 10 L-Arginine [cytosol] + 22 L-Asparagine [cytosol] + 30 L-Aspartate [cytosol] + 6 L-Cysteine [cytosol] + 12 L-Glutamine [cytosol] + 24 L-Glutamate [cytosol] + 44 Glycine [cytosol] + 38 L-Histidine [cytosol] + 76 L-Leucine [cytosol] + 46 L-Lysine [cytosol] + 4 L-Methionine [cytosol] + 30 L-Phenylalanine [cytosol] + 26 L-Proline [cytosol] + 34 L-Serine [cytosol] + 28 L-Threonine [cytosol] + 6 L-Tryptophan [cytosol] + 12 L-Tyrosine [cytosol] + 60 L-Valine [cytosol]. HBD2, encoded by (PCYB_083780 or PCYB_134860) and (PCYB_111980 or PCYB_092150 or PCYB_092170) and (PCYB_092280 or PCYB_147220) and (PCYB_142130 or PCYB_126090) and (PCYB_126890 or PCYB_073980 or PCYB_082510 or PCYB_101420 or PCYB_012280 or PCYB_082510 or PCYB_101420 or PCYB_132430 or PCYB_126090 or PCYB_103440 or PCYB_103410 or PCYB_094280 or PCYB_051500).
- 2 L-Arginine + H+ + 3 NADPH + 3.5 O2 => 2 L-Citrulline + 3 H2O + 3 NADP+ + 2 Nitric oxide in the cytosol. NOS, no gene assigned.
- 2-Oxoglutarate + L-Asparagine <=> Alpha-ketosuccinamate + L-Glutamate in the cytosol. Asparagine transaminase, encoded by PCYB_042570.
- 5-Methyltetrahydrofolate + 4 ATP + 4 L-Glutamate => Pentaglutamylfolate(5-methyl-THF) + 4 ADP + 4 H+ + 4 Phosphate in the cytosol. Folylpolyglutamatesynthetase(5mthf), encoded by PCYB_123800.
- 2-keto-4-methylthiobutyrate + L-Histidine => Imidazolepyruvate + L-Methionine in the cytosol. 2-keto-4-methylthiobutyrate  transamination, encoded by PCYB_042570.
- S-Adenosyl-L-methionine + L-Methionine => S-Adenosyl-L-homocysteine + S-Methyl-L-methionine in the cytosol. S-adenosyl-L-methionine-dependent methyl transferase, encoded by PCYB_061470 or PCYB_101940.
- H2O + L-Lysine + O2 => 6-Amino-2-oxohexanoate + Hydrogen peroxide + Ammonium in the cytosol. L-lysine oxidase,peroxisomal1.4.3.14, no gene assigned.
- 2-keto-4-methylthiobutyrate + L-Phenylalanine => L-Methionine + Phenylpyruvate in the cytosol. 2-keto-4-methylthiobutyrate transamination, encoded by PCYB_042570.
- 2-keto-4-methylthiobutyrate + L-Tryptophan => Indolepyruvate + L-Methionine in the cytosol. 2-keto-4-methylthiobutyrate transamination, encoded by PCYB_042570.
- 4-Hydroxybenzoate + All-trans-Octaprenyl diphosphate => 3-Octaprenyl-4-hydroxybenzoate + Diphosphate in the mitochondria. Hydroxybenzoateoctaprenyltransferase,mitochondrial, encoded by PCYB_114900.
- 3-Octaprenyl-4-hydroxybenzoate + H+ => 2-Octaprenylphenol + CO2 in the mitochondria. Octaprenyl-hydroxybenzoate decarboxylase(mitochondrial), no gene assigned.
- 2-Octaprenylphenol + H+ + NADH + O2 => 2-Octaprenyl-6-hydroxyphenol + H2O + NAD+ in the mitochondria. 2-Octaprenylphenol hydroxylase(NADH,mitochondrial), no gene assigned.
- 2-Octaprenyl-6-hydroxyphenol + S-Adenosyl-L-methionine => 2-Octaprenyl-6-methoxyphenol + S-Adenosyl-L-homocysteine + H+ in the mitochondria. 2-octaprenyl-6-hydroxyphenol methylase(mitochondrial), encoded by PCYB_032810 or PCYB_072420.
- 2-Octaprenyl-6-methoxyphenol + H+ + NADH + O2 => 2-Octaprenyl-6-methoxy-1,4-benzoquinol + H2O + NAD+ in the mitochondria. 2-octaprenyl-6-methoxyphenol hydroxylase(NADH,mitochondrial), encoded by PCYB_143300.
- 2-Octaprenyl-6-methoxy-1,4-benzoquinol + S-Adenosyl-L-methionine => 2-Octaprenyl-3-methyl-6-methoxy- 1,4-benzoquinol + S-Adenosyl-L-homocysteine + H+ in the mitochondria. 2-Octaprenyl-6-methoxy-benzoquinol methylase,mitochondrial, encoded by PCYB_042530 or PCYB_031480 or (PCYB_031700 or PCYB_126000).
- 2-Octaprenyl-3-methyl-6-methoxy- 1,4-benzoquinol + H+ + NADH + O2 => 2-Octaprenyl-3-methyl-5-hydroxy-6-methoxy-1,4-benzoquinol + H2O + NAD+ in the mitochondria. 2-Octaprenyl-3-methyl-6-methoxy-1,4-benzoquinol hydroxylase(NADH,mitochondrial), no gene assigned.
- 2-Octaprenyl-3-methyl-5-hydroxy-6-methoxy-1,4-benzoquinol + S-Adenosyl-L-methionine => S-Adenosyl-L-homocysteine + H+ + Ubiquinol-8 in the mitochondria. 3-Dimethylubiquinonol3-methyltransferase(mitochondrial), encoded by PCYB_032810 or PCYB_072420.
- 2-Octaprenyl-3-methyl-6-methoxy- 1,4-benzoquinol + H+ + NADPH + O2 => 2-Octaprenyl-3-methyl-5-hydroxy-6-methoxy-1,4-benzoquinol + H2O + NADP+ in the mitochondria. 2-Octaprenyl-3-methyl-6-methoxy-1,4-benzoquinol hydroxylase(NADPH,mitochondrial), no gene assigned.
- 2-Octaprenyl-6-methoxyphenol + H+ + NADPH + O2 => 2-Octaprenyl-6-methoxy-1,4-benzoquinol + H2O + NADP+ in the mitochondria. 2-octaprenyl-6-methoxyphenol hydroxylase(NADPH,mitochondrial), encoded by PCYB_143300.
- 2-Octaprenylphenol + H+ + NADPH + O2 => 2-Octaprenyl-6-hydroxyphenol + H2O + NADP+ in the mitochondria. 2-Octaprenylphenol hydroxylase(NADPH,mitochondrial), no gene assigned.
- Heme O + NADPH + O2 => H2O + Heme A + NADP+ in the mitochondria. HemeOmonooxygenase(NADP),mitochondrial, encoded by PCYB_132390.
- Glyceraldehyde 3-phosphate => Methylglyoxal + Phosphate in the chloroplast. Methyglyoxylate synthase 2(from g3p,apicoplast), no gene assigned.
- Reduced glutathione + Methylglyoxal => (R)-S-Lactoylglutathione in the chloroplast. Lactoyl glutathione lyase(apicoplast), encoded by PCYB_115170.
- H2O + (R)-S-Lactoylglutathione => Reduced glutathione + H+ + D-Lactate in the chloroplast. Hydroxyacylglutathionehydrolase(apicoplast), encoded by PCYB_131420.
- Glutaredoxin (oxidized) + 2 Reduced glutathione => Glutaredoxin (reduced) + Oxidized glutathione in the chloroplast. Glutaredoxinreductase,apicoplast, no gene assigned.
- Antioxidant protein(oxidized) + Glutaredoxin (reduced) => Antioxidant protein(reduced) + Glutaredoxin (oxidized) in the chloroplast. AOPreduction(glutaredoxin,apicoplast), encoded by PCYB_022410.
- Antioxidant protein(reduced) + Hydrogen peroxide => Antioxidant protein(oxidized) + 2 H2O in the chloroplast. Hydrogenperoxidereductase(AOP,apicoplast), encoded by PCYB_022410.
- Antioxidant protein(oxidized) + Plasmoredoxin,reduced => Antioxidant protein(reduced) + Plasmoredoxin,oxidized in the chloroplast. AOPreduction(plasmoredoxin,apicoplast), encoded by PCYB_022410.
- 2 Reduced glutathione + Hydrogen peroxide <=> Oxidized glutathione + 2 H2O in the chloroplast. Glutathioneperoxidase(apicoplast), encoded by PCYB_132070 or PCYB_022410.
- Oxidized glutathione + Plasmoredoxin,reduced => 2 Reduced glutathione + Plasmoredoxin,oxidized in the chloroplast. Plasmoredoxin reductase(Glutathione,apicoplast), no gene assigned.
- Dihydroxyacetone phosphate => Methylglyoxal + Phosphate in the chloroplast. Methylglyoxal synthase(apicoplast), no gene assigned.
- 5-Methylthioadenosine + H2O + H+ => 5-Methylthioinosine + Ammonium in the cytosol. Methyl thioadenosine deaminase, encoded by PCYB_062380.
- 5-Methylthioinosine + Phosphate <=> 5-Methylthio-5-deoxy-D-ribose 1-phosphate + Hypoxanthine in the cytosol. Purine-nucleoside phosphorylase(5MTI), encoded by PCYB_102830.
- H+ + Menaquinone4 + NADH => Menaquinol4 + NAD+ in the mitochondria. NADH dehydrogenase,mitochondrial, encoded by PCYB_072260.
- S-Adenosyl-L-methionine + N-Methyltyramine => S-Adenosyl-L-homocysteine + H+ + Hordenine in the chloroplast. N-Methyl tyramine methyl transferase(apicoplast), encoded by PCYB_134090 or PCYB_147430.
- H+ + NADPH + Nitrate => H2O + NADP+ + Nitrite in the mitochondria. Nitrate reductase(NADPH),mitochondrial, encoded by PCYB_111300.
- 5 H+ + 3 NADH + Nitrite => 2 H2O + 3 NAD+ + Ammonium in the mitochondria. Nitrite Reductase(NADH),mitochondrial, encoded by PCYB_032450 or PCYB_094530.
- 3 Fumarate + Protoporphyrinogen IX => Protoporphyrin + 3 Succinate in the mitochondria. Protoporphyrinogen oxidase(anaerobic),mitochondrial, encoded by PCYB_062220.
- 3 NAD+ + Protoporphyrinogen IX => 3 H+ + 3 NADH + Protoporphyrin in the mitochondria. Protoporphyrinogen oxidase(anaerobic),mitochondrial, encoded by PCYB_062220.
- 3 NADP+ + Protoporphyrinogen IX => 3 H+ + 3 NADPH + Protoporphyrin in the mitochondria. Protoporphyrinogen oxidase(anaerobic),mitochondrial, encoded by PCYB_062220.
- 2-Amino-4-hydroxy-6-(erythro-1,2,3-trihydroxypropyl)dihydropteridine triphosphate + H2O => 6-hydroxymethyl dihydropterin + Glycolaldehyde + Inorganic triphosphate in the cytosol. 6-pyruvoyl tetrahydro pterin synthase(6hmhpt forming), encoded by PCYB_113000.
- 2-Amino-4-hydroxy-6-(erythro-1,2,3-trihydroxypropyl)dihydropteridine triphosphate + H2O => 2 Amino 4 hydroxy 6 hydroxymethyl 7 8 dihydropteridine + Glycolaldehyde + Inorganic triphosphate in the cytosol. 6-pyruvoyl tetrahydro pterin synthase(2ahhmp forming), encoded by PCYB_113000.
- Protein disulfide isomerase II (oxidized) + 2 Reduced glutathione => Protein disulfide isomerase II (reduced) + Oxidized glutathione in the endoplasmic reticulum. Protein disulfide-isomerase, encoded by PCYB_051340 or PCYB_094000 or PCYB_121130 or PCYB_124240 or PCYB_072690 or PCYB_093360 or PCYB_093000.
- Periplasmic disulfide isomerase/thiol-disulphide oxidase (oxidized) + 2 Reduced glutathione => Periplasmic disulfide isomerase/thiol-disulphide oxidase (reduced) + Oxidized glutathione in the endoplasmic reticulum. Protein disulfide-isomerase, encoded by PCYB_051340 or PCYB_094000 or PCYB_121130 or PCYB_124240 or PCYB_072690 or PCYB_093360 or PCYB_093000.
- ATP + 1D myo Inositol 1 4 5 6 tetrakisphosphate => ADP + H+ + 1D myo Inositol 1 3 4 5 6 pentakisphosphate in the cytosol. Inositol-polyphosphate multikinase, encoded by PCYB_142550 or (PCYB_081730 or PCYB_124280) or PCYB_102690.
- 1.5 O2 + Protoporphyrinogen IX => 3 H2O + Protoporphyrin in the mitochondria. Protoporphyrinogen oxidase, encoded by PCYB_062220.
- Ferredoxin (reduced) 2[4Fe-4S] + NADP+ => Ferredoxin (oxidized) 2[4Fe-4S] + H+ + NADPH in the chloroplast. FRDNPRr NADP, encoded by PCYB_113460.
- Ferredoxin (reduced) 2[4Fe-4S] + NAD+ => Ferredoxin (oxidized) 2[4Fe-4S] + H+ + NADH in the chloroplast. FRDNPRr NAD, encoded by PCYB_113460.
- Diacylglycerol(plasmodium,C18:0,C18:2) + H2O => H+ + 1-monoacyl glycerol(18:1) + Octadecenoate (n-C18:1) in the cytosol. 1,2-diacyl-sn-glycerolacyl hydrolase(18:1,18:1), encoded by PCYB_073160 or PCYB_133150 or PCYB_093270.
- Cyclic adenosine diphosphate ribose(cADPR) + H2O => ADPribose in the cytosol. CADPR, no gene assigned.
- N-formyl-L-methioninate + H2O => Formate + L-Methionine in the cytosol. FORMYLMETHIONINE-DEFORMYLASE-RXN, encoded by PCYB_071570.
- Acetoacetyl-ACP + H+ + NADPH <=> (3R)-3-Hydroxyacyl-[acyl-carrier protein] + NADP+ in the chloroplast. 3-oxoacyl-[acyl-carrier-protein]reductase(n-C4:0),apicoplast, encoded by PCYB_073050.
- (3R)-3-Hydroxyacyl-[acyl-carrier protein] => But-2-enoyl-[acyl-carrier protein] + H2O in the chloroplast. 3-hydroxyacyl-[acyl-carrier-protein]dehydratase(n-C4:0),apicoplast, encoded by PCYB_123980.
- 3-Phospho-D-glycerate + H2O => (R)-Glycerate + Phosphate in the cytosol. 3-phosphoglycerate phosphatase, encoded by PCYB_052660.
- 4-Nitrophenyl phosphate + H2O => 4-Nitrophenol + Phosphate in the cytosol. 4-Nitrophenylphosphate phosphatase, encoded by PCYB_143210.
- H2O + N-(octadecanoyl)-sphing-4-enine-1-phosphocholine => Choline phosphate + N-(octadecanoyl)-sphing-4-enine + H+ in the golgi apparatus. Sphingomyelin phosphodiesterase 3,neutral membrane(neutral sphingomyelinaseII), encoded by PCYB_146430.
- N-(octadecanoyl)-sphing-4-enine + Phosphatidyl choline(plasmodium,C16:0,C16:0) => Diacylglycerol(plasmodium,C16:0,C16:0) + N-(octadecanoyl)-sphing-4-enine-1-phosphocholine in the golgi apparatus. Sphingomyelin synthase, encoded by PCYB_113290 or PCYB_113300.
- N-(octadecanoyl)-sphing-4-enine + Phosphatidyl choline(plasmodium,C16:0,C18:1) => Diacylglycerol(plasmodium,C16:0,C18:1) + N-(octadecanoyl)-sphing-4-enine-1-phosphocholine in the golgi apparatus. Sphingomyelin synthase, encoded by PCYB_113290 or PCYB_113300.
- N-(octadecanoyl)-sphing-4-enine + Phosphatidyl choline(plasmodium,C16:0,C18:0) => Diacylglycerol(plasmodium,C16:0,C18:0) + N-(octadecanoyl)-sphing-4-enine-1-phosphocholine in the golgi apparatus. Sphingomyelin synthase, encoded by PCYB_113290 or PCYB_113300.
- N-(octadecanoyl)-sphing-4-enine + Phosphatidyl choline(plasmodium,C18:1,C18:1) => Diacylglycerol(plasmodium,C18:1,C18:1) + N-(octadecanoyl)-sphing-4-enine-1-phosphocholine in the golgi apparatus. Sphingomyelin synthase, encoded by PCYB_113290 or PCYB_113300.
- N-(octadecanoyl)-sphing-4-enine + Phosphatidyl choline(plasmodium,C18:1,C18:2) => Diacylglycerol(plasmodium,C18:1,C18:2) + N-(octadecanoyl)-sphing-4-enine-1-phosphocholine in the golgi apparatus. Sphingomyelin synthase, encoded by PCYB_113290 or PCYB_113300.
- N-(octadecanoyl)-sphing-4-enine + Phosphatidyl choline(plasmodium,C18:2,C18:2) => Diacylglycerol(plasmodium,C18:2,C18:2) + N-(octadecanoyl)-sphing-4-enine-1-phosphocholine in the golgi apparatus. Sphingomyelin synthase, encoded by PCYB_113290 or PCYB_113300.
- H2O + N-(tetracosanoyl)-sphing-4-enine-1-phosphocholine => Choline phosphate + N-(tetracosanoyl)-sphing-4-enine + H+ in the golgi apparatus. Sphingomyelin phosphodiesterase 3,neutral membrane(neutral sphingomyelinaseII), encoded by PCYB_146430.
- N-(tetracosanoyl)-sphing-4-enine + Phosphatidyl choline(plasmodium,C16:0,C16:0) => Diacylglycerol(plasmodium,C16:0,C16:0) + N-(tetracosanoyl)-sphing-4-enine-1-phosphocholine in the golgi apparatus. Sphingomyelin synthase, encoded by PCYB_113290 or PCYB_113300.
- N-(tetracosanoyl)-sphing-4-enine + Phosphatidyl choline(plasmodium,C16:0,C18:1) => Diacylglycerol(plasmodium,C16:0,C18:1) + N-(tetracosanoyl)-sphing-4-enine-1-phosphocholine in the golgi apparatus. Sphingomyelin synthase, encoded by PCYB_113290 or PCYB_113300.
- N-(tetracosanoyl)-sphing-4-enine + Phosphatidyl choline(plasmodium,C16:0,C18:0) => Diacylglycerol(plasmodium,C16:0,C18:0) + N-(tetracosanoyl)-sphing-4-enine-1-phosphocholine in the golgi apparatus. Sphingomyelin synthase, encoded by PCYB_113290 or PCYB_113300.
- N-(tetracosanoyl)-sphing-4-enine + Phosphatidyl choline(plasmodium,C18:1,C18:1) => Diacylglycerol(plasmodium,C18:1,C18:1) + N-(tetracosanoyl)-sphing-4-enine-1-phosphocholine in the golgi apparatus. Sphingomyelin synthase, encoded by PCYB_113290 or PCYB_113300.
- N-(tetracosanoyl)-sphing-4-enine + Phosphatidyl choline(plasmodium,C18:1,C18:2) => Diacylglycerol(plasmodium,C18:1,C18:2) + N-(tetracosanoyl)-sphing-4-enine-1-phosphocholine in the golgi apparatus. Sphingomyelin synthase, encoded by PCYB_113290 or PCYB_113300.
- N-(tetracosanoyl)-sphing-4-enine + Phosphatidyl choline(plasmodium,C18:2,C18:2) => Diacylglycerol(plasmodium,C18:2,C18:2) + N-(tetracosanoyl)-sphing-4-enine-1-phosphocholine in the golgi apparatus. Sphingomyelin synthase, encoded by PCYB_113290 or PCYB_113300.
- N-(hexadecanoyl)-sphing-4-enine + Phosphatidyl choline(plasmodium,C16:0,C16:0) => Diacylglycerol(plasmodium,C16:0,C16:0) + N-(hexadecanoyl)-sphing-4-enine-1-phosphocholine in the golgi apparatus. SMSg 18 1 16 0 pchol 16 0 16 0, encoded by PCYB_113290 or PCYB_113300.
- H2O + N-(hexadecanoyl)-sphing-4-enine-1-phosphocholine => Choline phosphate + N-(hexadecanoyl)-sphing-4-enine + H+ in the golgi apparatus. SMPD3pfg 18 1 16 0, encoded by PCYB_146430.
- N-(hexadecanoyl)-sphing-4-enine + Phosphatidyl choline(plasmodium,C16:0,C18:1) => Diacylglycerol(plasmodium,C16:0,C18:1) + N-(hexadecanoyl)-sphing-4-enine-1-phosphocholine in the golgi apparatus. SMSg 18 1 16 0 pchol 16 0 18 1, encoded by PCYB_113290 or PCYB_113300.
- N-(hexadecanoyl)-sphing-4-enine + Phosphatidyl choline(plasmodium,C16:0,C18:0) => Diacylglycerol(plasmodium,C16:0,C18:0) + N-(hexadecanoyl)-sphing-4-enine-1-phosphocholine in the golgi apparatus. SMSg 18 1 16 0 pchol 16 0 18 0, encoded by PCYB_113290 or PCYB_113300.
- N-(hexadecanoyl)-sphing-4-enine + Phosphatidyl choline(plasmodium,C18:1,C18:1) => Diacylglycerol(plasmodium,C18:1,C18:1) + N-(hexadecanoyl)-sphing-4-enine-1-phosphocholine in the golgi apparatus. SMSg 18 1 16 0 pchol 18 1 18 1, encoded by PCYB_113290 or PCYB_113300.
- N-(hexadecanoyl)-sphing-4-enine + Phosphatidyl choline(plasmodium,C18:1,C18:2) => Diacylglycerol(plasmodium,C18:1,C18:2) + N-(hexadecanoyl)-sphing-4-enine-1-phosphocholine in the golgi apparatus. SMSg 18 1 16 0 pchol 18 1 18 2, encoded by PCYB_113290 or PCYB_113300.
- N-(hexadecanoyl)-sphing-4-enine + Phosphatidyl choline(plasmodium,C18:2,C18:2) => Diacylglycerol(plasmodium,C18:2,C18:2) + N-(hexadecanoyl)-sphing-4-enine-1-phosphocholine in the golgi apparatus. SMSg 18 1 16 0 pchol 18 2 18 2, encoded by PCYB_113290 or PCYB_113300.